Molybdopterin biosynthesis in Cereibacter sphaeroides (strain KD131 / KCTC 12085) (Rhodobacter sphaeroides)

Class: Cofactor biosynthesis

Member: Cyclic pyranopterin monophosphate synthase, gene moaC (RSKD131_0301), UniProt B9KMU9, EC 4.6.1.17
  (8S)-3',8-cyclo-7,8-dihydroguanosine 5'-triphosphate = cyclic pyranopterin phosphate + diphosphate [RHEA:49580]
  Function: Catalyzes the conversion of (8S)-3',8-cyclo-7,8-dihydroguanosine 5'-triphosphate to cyclic pyranopterin monophosphate (cPMP).
  Evidence for the pathway: by sequence model
